alpha-D-Lyxose (cpd01486) in ModelSEED biochemistry

formula C5H10O5, charge 0, mass 150.0; SMILES O[C@@H]1[C@H](O)[C@@H](O)OC[C@H]1O; InChIKey SRBFZHDQGSBBOR-STGXQOJASA-N

Synonyms: alpha-D-lyxopyranose

KEGG C02204; MetaCyc CPD-227

Formed in:
- D-Lyxulose <=> alpha-D-Lyxose (rxn15277, EC 5.3.1.15)
- H2O [inside] + ATP [inside] + alpha-D-Lyxose [outside] => ADP [inside] + Phosphate [inside] + H+ [inside] + alpha-D-Lyxose [inside] (rxn18418, EC 3.6.3.17)
- alpha-D-Lyxose [outside] <=> alpha-D-Lyxose [inside] (rxn29405)
- H+ [outside] + alpha-D-Lyxose [outside] <=> H+ [inside] + alpha-D-Lyxose [inside] (rxn29578)